A KEGG ortholog group

## Pathways
  Nucleotide excision repair (map03420)
  Mismatch repair (map03430)
  Homologous recombination (map03440)

## Functional classification
  KEGG Orthology (KO) > Brite Hierarchies > Protein families: genetic information processing > DNA repair and recombination proteins
  Enzymes > 5. Isomerases > 5.6  Isomerases altering macromolecular conformation > 5.6.2  Enzymes altering nucleic acid conformation > 5.6.2.4  DNA 3'-5' helicase
  DNA repair and recombination proteins > Prokaryotic type > SSBR (single strand breaks repair) > NER (nucleotide excision repair) > GGR (global genome repair) factors
  DNA repair and recombination proteins > Prokaryotic type > SSBR (single strand breaks repair) > MMR (mismatch excision repair) > Other MMR factors

Name of this ortholog: ATP-dependent DNA helicase UvrD/PcrA/SRS2
KEGG ortholog K03657
Symbol: uvrD, pcrA, SRS2
EC: 5.6.2.4

## Genes in model organisms
  Saccharomyces cerevisiae (budding yeast): SRS2
  Escherichia coli K-12 MG1655: uvrD
  Bacillus subtilis subsp. subtilis 168: pcrA, yjcD, helD
  Schizosaccharomyces pombe (fission yeast): srs2
  Mycobacterium tuberculosis H37Rv: uvrD1, uvrD2, Rv3201c
  Pseudomonas aeruginosa PAO1: uvrD
  Synechocystis sp. PCC 6803: sll1121, uvrD

## Cross-references
  COG: COG0210
  GO: 0043138

## References
  Carter AS et al. Resolving Holliday Junctions with Escherichia coli UvrD Helicase. J Biol Chem 287:8126-34 (2012) doi:10.1074/jbc.M111.314047
  Carrasco B et al. Genetic recombination in Bacillus subtilis 168: effect of DeltahelD on DNA repair and homologous recombination. J Bacteriol 183:5772-7 (2001) doi:10.1128/JB.183.19.5772-5777.2001
  Petit MA et al. PcrA is an essential DNA helicase of Bacillus subtilis fulfilling functions both in repair and rolling-circle replication. Mol Microbiol 29:261-73 (1998) PMID:9701819
